MNXR197033: reaction in the MetaNetX namespace

Reaction: S-adenosyl-L-homocysteine + hemanthamine + H(+) = S-adenosyl-L-methionine + 11-hydroxyvittatine
Mass and charge balanced.
Compounds:
- S-adenosyl-L-homocysteine (MNXM1102167; chebi:57856), C14H20N6O5S, charge 0, SMILES NC1=NC=NC2=C1N=CN2[C@@H]1O[C@H](CSCC[C@H]([NH3+])C(=O)[O-])[C@@H](O)[C@H]1O
- hemanthamine (MNXM1368639; metacycM:CPD-19429), C17H19NO4, charge 0, SMILES CO[C@@H]1C=C[C@@]23C4=C(C=C5OCOC5=C4)CN(C[C@H]2O)[C@H]3C1
- H(+) (MNXM1; mnx:PROTON), H, charge 1, SMILES [H+]
- S-adenosyl-L-methionine (MNXM1363767; chebi:59789), C15H23N6O5S, charge 1, SMILES C[S+](CC[C@H]([NH3+])C(=O)[O-])C[C@H]1O[C@@H](N2C=NC3=C2N=CN=C3N)[C@H](O)[C@@H]1O
- 11-hydroxyvittatine (MNXM1371558; metacycM:CPD-19447), C16H17NO4, charge 0, SMILES O[C@@H]1C=C[C@@]23C4=C(C=C5OCOC5=C4)CN(C[C@H]2O)[C@H]3C1
EC numbers: 2.1.1

The same reaction in each source database:
- MetaCyc RXN-18141: S-adenosyl-L-methionine + 11-hydroxyvittatine => S-adenosyl-L-homocysteine + hemanthamine + H+
